# PESARESI_PSAE1-3MUTANT/WS-2_UP

Organism: Arabidopsis thaliana
Source: PlantGSEA

Up-regulated in the psae1-3 mutant compared to WS-2 (Table S6 PubmedID:19706797)

Genes (81):
AT1G07450, AT1G09500, AT1G13650, AT1G14250, AT1G20070, AT1G20810, AT1G33340, AT1G56050, AT1G62780, AT1G69526, AT1G75960, AT2G03020, AT2G04790, AT2G05160, AT2G14510, AT2G29300, AT2G34060, AT2G36130, AT2G37950, AT2G40400, AT2G43535, AT2G44040, AT3G07350, AT3G09580, AT3G15630,
AT3G21300, AT3G25480, AT3G49160, AT3G51870, AT3G61100, AT3G62460, AT3G62930, AT3G62950, AT4G12600, AT4G15700, AT4G25780, AT4G27450, AT5G19120, AT5G44050, AT5G46580, AT5G52970, AT5G61350, AT5G62360, AT5G66520, BGAL1, BGAL4, BRS1, BXL1, bZIP1, CLC-A,
CP29, CRR21, CS26, CSLA01, CYP71B36, CYP78A8, DIN10, FKBP13, FLN1, FLN2, GSO1, LBD39, MEE14, MES16, MES18, OTP81, PDE312, PDE340, PGL5, PME2, PPD6, PRIN2, ProT3, PRR5, PTAC15,
RbcX1, RFC3, RVE1, SCPL13, SUV2, THI2.2

Collection: Literature
